Regulon: Zur regulon
Species: Caulobacter sp. K31
Database: RegPrecise 3
Biological process: Zinc homeostasis
Effector: Zinc ion, (Zn2+)
Regulator family: FUR
Regulator locus tag: Caul_0255
Regulog: Zur - Caulobacterales
Regulator type: Transcription factor
Regulation mode: repressor
Size: 5 genes in 3 operons
Method: comparative genomics reconstruction; positions are relative to the first gene's start codon

Regulated operons:
- rplU-rpmA. Site: AGACTGTTATATTGTAACACGCC at -174 (score 5.9). Genes: rplU (Caul_0194): 50S ribosomal protein L21; rpmA (Caul_0193): 50S ribosomal protein L27.
- znuL. Site: GATATGTTATTTCATAACACTTC at -62 (score 6.6). Genes: znuL (Caul_4694): Zinc-regulated TonB-dependent outer membrane transporter.
- zrpW-yciC. Site: GGCGTGTTACAATATAACAGTCT at -35 (score 6.2). Genes: zrpW (Caul_0195): Conserved hypothetical protein CC0320; yciC (Caul_0196): Putative zinc chaperone, COG0523 family.
